Target: ZNF774
Organism: Homo sapiens
Identifier: Q6NX45
Protein name: Zinc finger protein 774

Regulation collected from pathway and interaction resources:
AR (Androgen receptor) regulates transcription of ZNF774 [HTRIdb; PMID 20610535]
FOXP3 (Forkhead box protein P3) regulates transcription of ZNF774 [HTRIdb; PMID 20554955]
Binding partners, no direction known: BEGAIN [HuRI, IntAct; PMID 25416956, 32296183]; GFAP [HuRI, IntAct; PMID 32296183, 32814053]

Intercellular roles and location: intracellular